Nogales2020 - Genome-scale metabolic network of Pseudomonas putida (iJN1462) (BioModels BIOMD0000001093): Transport reactions (part 3 of 7)
Organism: Pseudomonas putida
826 reactions and 461 genes.
The model assigns no subsystems; reactions are grouped by the KEGG pathway of their KEGG reaction, so a group may be only a fragment of its pathway.

reaction | equation | compartment | EC | gene rule | PMID
GLYBti4pp: Betaine transport  sodium symport | Glycine betaine [periplasm] + Sodium [periplasm] -> Glycine betaine [cytosol] + Sodium [cytosol] | several | - | betT-II [PP_0229] or betT-I [PP_5061] or betT-III [PP_3957] or PP_5374 | -
GLYCAtex: D-glycerate transport via diffusion (extracellular to periplasm) | (R)-Glycerate [extracellular space] <-> (R)-Glycerate [periplasm] | several | - | - | -
GLYCAt2rpp: D-glycerate transport via proton symport, reversible (periplasm) | (R)-Glycerate [periplasm] + H+ [periplasm] <-> (R)-Glycerate [cytosol] + H+ [cytosol] | several | - | gudP [PP_3600] | -
GLYCLTtex: Glycolate transport via diffusion (extracellular to periplasm) | Glycolate [extracellular space] <-> Glycolate [periplasm] | several | - | - | -
GLYCLTt2rpp: Glycolate transport via proton symport, reversible (periplasm) | Glycolate [periplasm] + H+ [periplasm] <-> Glycolate [cytosol] + H+ [cytosol] | several | - | lldP [PP_4735] | -
GLYCLTt4pp: Glycolate transport via sodium symport (periplasm) | Glycolate [periplasm] + Sodium [periplasm] -> Glycolate [cytosol] + Sodium [cytosol] | several | - | actP-I [PP_1743] | -
GLYCOLtex: Glycol transport difusion | Glycol [extracellular space] <-> Glycol [periplasm] | several | - | - | -
GLYCtex: Glycerol transport via diffusion (extracellular to periplasm) | Glycerol [extracellular space] <-> Glycerol [periplasm] | several | - | oprB-I [PP_1019] or oprB-II [PP_1445] | -
GLYCtpp: Glycerol transport via channel (periplasm) | Glycerol [cytosol] <-> Glycerol [periplasm] | several | - | glpF [PP_1076] | -
GLYGLNtex: L Glycinylglutamine transport via diffusion  extracellular to periplasm | L glycinylglutamine [extracellular space] <-> L glycinylglutamine [periplasm] | several | - | opdP [PP_0883] | -
GLYGLNabcpp: L Glycinylglutamine  Gly Gln  transport via ABC system  periplasm | ATP [cytosol] + L glycinylglutamine [periplasm] + H2O [cytosol] -> ADP [cytosol] + L glycinylglutamine [cytosol] + H+ [cytosol] + Phosphate [cytosol] | several | - | (dppA-I [PP_0882] or dppA-II [PP_0884] or dppA-III [PP_0885]) and dppB [PP_0881] and dppC [PP_0880] and dppD [PP_0879] and dppF [PP_0878] | -
GLYGLUtex: L Histidinylglycine transport via diffusion  extracellular to periplasm | L glycinylglutamate [extracellular space] <-> L glycinylglutamate [periplasm] | several | - | opdP [PP_0883] | -
GLYGLUabcpp: L Glycinylglutamate  Gly Glu  transport via ABC system  periplasm | ATP [cytosol] + L glycinylglutamate [periplasm] + H2O [cytosol] -> ADP [cytosol] + L glycinylglutamate [cytosol] + H+ [cytosol] + Phosphate [cytosol] | several | - | (dppA-I [PP_0882] or dppA-II [PP_0884] or dppA-III [PP_0885]) and dppB [PP_0881] and dppC [PP_0880] and dppD [PP_0879] and dppF [PP_0878] | -
GLYGLYtex: L Glycinylglycine transport via diffusion  extracellular to periplasm | Glycylglycine [extracellular space] <-> Glycylglycine [periplasm] | several | - | opdP [PP_0883] | -
GLYGLYabcpp: L Glycinilglycine  Gly Gly  transport via ABC system  periplasm | ATP [cytosol] + Glycylglycine [periplasm] + H2O [cytosol] -> ADP [cytosol] + Glycylglycine [cytosol] + H+ [cytosol] + Phosphate [cytosol] | several | - | (dppA-I [PP_0882] or dppA-II [PP_0884] or dppA-III [PP_0885]) and dppB [PP_0881] and dppC [PP_0880] and dppD [PP_0879] and dppF [PP_0878] | -
GLYMETtex: L Glycinylmethionine transport via diffusion  extracellular to periplasm | L Glycinylmethionine [extracellular space] <-> L Glycinylmethionine [periplasm] | several | - | opdP [PP_0883] | -
GLYMETabcpp: L Glycinylmethionine  Gly Met  transport via ABC system  periplasm | ATP [cytosol] + L Glycinylmethionine [periplasm] + H2O [cytosol] -> ADP [cytosol] + L Glycinylmethionine [cytosol] + H+ [cytosol] + Phosphate [cytosol] | several | - | (dppA-I [PP_0882] or dppA-II [PP_0884] or dppA-III [PP_0885]) and dppB [PP_0881] and dppC [PP_0880] and dppD [PP_0879] and dppF [PP_0878] | -
GLYPHEtex: L GlyPhe transport via diffusion  extracellular to periplasm | Glycylphenylalanine [extracellular space] <-> Glycylphenylalanine [periplasm] | several | - | opdP [PP_0883] | -
GLYPHEabcpp: L Glycinilphenylalanin  Gly Phe  transport via ABC system  periplasm | ATP [cytosol] + Glycylphenylalanine [periplasm] + H2O [cytosol] -> ADP [cytosol] + Glycylphenylalanine [cytosol] + H+ [cytosol] + Phosphate [cytosol] | several | - | (dppA-I [PP_0882] or dppA-II [PP_0884] or dppA-III [PP_0885]) and dppB [PP_0881] and dppC [PP_0880] and dppD [PP_0879] and dppF [PP_0878] | -
GLYSERtex: L Glycinylserine transport via diffusion  extracellular to periplasm | L glycinylserine [extracellular space] <-> L glycinylserine [periplasm] | several | - | opdP [PP_0883] | -
GLYSERabcpp: L Glycinylserine  Gly Ser  transport via ABC system  periplasm | ATP [cytosol] + L glycinylserine [periplasm] + H2O [cytosol] -> ADP [cytosol] + L glycinylserine [cytosol] + H+ [cytosol] + Phosphate [cytosol] | several | - | (dppA-I [PP_0882] or dppA-II [PP_0884] or dppA-III [PP_0885]) and dppB [PP_0881] and dppC [PP_0880] and dppD [PP_0879] and dppF [PP_0878] | -
GLYtex: Glycine transport via diffusion (extracellular to periplasm) | Glycine [extracellular space] <-> Glycine [periplasm] | several | - | opdP [PP_0883] | -
GLYabcpp: Glycine transport via ABC system | ATP [cytosol] + Glycine [periplasm] + H2O [cytosol] -> ADP [cytosol] + Glycine [cytosol] + H+ [cytosol] + Phosphate [cytosol] | several | - | yhdW [PP_1297] and yhdY [PP_1299] and yhdZ [PP_1300] and yhdX [PP_1298] | -
GLYt2pp: Glycine transport in via proton symport (periplasm) | Glycine [periplasm] + H+ [periplasm] -> Glycine [cytosol] + H+ [cytosol] | several | - | cycA [PP_4840] | -
GLYt4pp: Glycine transport in via sodium symport (periplasm) | Glycine [periplasm] + Sodium [periplasm] -> Glycine [cytosol] + Sodium [cytosol] | several | - | PP_0496 | -
GTHRDabc2pp: Glutathione export via ABC system (cytoplasm to periplasm) | ATP [cytosol] + Reduced glutathione [cytosol] + H2O [cytosol] -> ADP [cytosol] + Reduced glutathione [periplasm] + H+ [cytosol] + Phosphate [cytosol] | several | - | - | -
GUAtex: Guanine transport via diffusion (extracellular to periplasm) | Guanine [extracellular space] <-> Guanine [periplasm] | several | - | PP_4291 or PP_4293 | -
GUAt2pp: Guanine transport in via proton symport (periplasm) | Guanine [periplasm] + H+ [periplasm] -> Guanine [cytosol] + H+ [cytosol] | several | - | uacT [PP_4290] or PP_4284 | -
GUDACtex: Guanidinoacetate transport via diffusion  extracellular to periplasm | Guanidinoacetate [extracellular space] <-> Guanidinoacetate [periplasm] | several | - | - | -
GUDACabcpp: Guanidinoacetate transport via ABC system  periplasm | ATP [cytosol] + Guanidinoacetate [periplasm] + H2O [cytosol] -> ADP [cytosol] + Guanidinoacetate [cytosol] + H+ [cytosol] + Phosphate [cytosol] | several | - | - | -
GUDPTNtex: Guanidinovaleric acid transport via diffusion  extracellular to periplasm | Delta Guanidinovaleric acid [extracellular space] <-> Delta Guanidinovaleric acid [periplasm] | several | - | - | -
GUDPTNabcpp: Guanidinovaleric acid transport via ABC system  periplasm | ATP [cytosol] + Delta Guanidinovaleric acid [periplasm] + H2O [cytosol] -> ADP [cytosol] + Delta Guanidinovaleric acid [cytosol] + H+ [cytosol] + Phosphate [cytosol] | several | - | - | -
H2O2tex: Hydrogen peroxide transport via diffusion (external) | Hydrogen peroxide [extracellular space] <-> Hydrogen peroxide [periplasm] | several | - | PP_s0001 | -
H2Otex: H2O transport via diffusion (extracellular to periplasm) | H2O [extracellular space] <-> H2O [periplasm] | several | - | PP_s0001 | -
H2Otpp: H2O transport via diffusion (periplasm) | H2O [periplasm] <-> H2O [cytosol] | several | - | aqpZ [PP_4282] or PP_s0001 | -
H2St1pp: H2s transport (periplasm) | Hydrogen sulfide [cytosol] -> Hydrogen sulfide [periplasm] | several | - | - | -
H2Stex: H2s transport via diffusion (extracellular to periplasm) | Hydrogen sulfide [extracellular space] <-> Hydrogen sulfide [periplasm] | several | - | - | -
SBO3tex: Antimonite transport via diffusion  extracellular to periplasm | Antimonite [extracellular space] <-> Antimonite [periplasm] | several | - | - | -
SBO3rt2pp: Antimonite ireversible transport via symport  periplasm | H+ [periplasm] + Antimonite [periplasm] -> H+ [cytosol] + Antimonite [cytosol] | several | - | - | -
SBO3t2pp: Antimonite transporter via proton antiport  periplasm | H+ [periplasm] + Antimonite [cytosol] -> H+ [cytosol] + Antimonite [periplasm] | several | - | arsB-II [PP_2717] or arsB-I [PP_1929] | -
HAT40tex: S 3 Hydroxyacetylthio acid transport diffusion C40  extracellularperiplasm | 3 Hydroxy 4 acetylthiobutanoic acid [periplasm] <-> 3 Hydroxy 4 acetylthiobutanoic acid [extracellular space] | several | - | - | -
HAT40tpp: S 3 Hydroxyacetylthio acid transport diffusion C40   periplasm | 3 Hydroxy 4 acetylthiobutanoic acid [periplasm] <-> 3 Hydroxy 4 acetylthiobutanoic acid [cytosol] | several | - | - | -
HCYStex: Homocysteine transport  extracellular | L-Homocysteine [extracellular space] <-> L-Homocysteine [periplasm] | several | - | - | -
HCYStabcpp: L hcys L transport via ABC system  periplasm | ATP [cytosol] + H2O [cytosol] + L-Homocysteine [periplasm] -> ADP [cytosol] + H+ [cytosol] + L-Homocysteine [cytosol] + Phosphate [cytosol] | several | - | - | -
HDCAtexi: Hexadecanoate transport via facilitated irreversible diffusion (extracellular to periplasm) | Hexadecanoate (n-C16:0) [extracellular space] -> Hexadecanoate (n-C16:0) [periplasm] | several | - | PP_1689 | -
FACOAL160t2pp: Fatty-acid-CoA ligase (hexadecanoate transport via vectoral Co-A coupling) | ATP [cytosol] + CoA [cytosol] + H+ [periplasm] + Hexadecanoate (n-C16:0) [periplasm] -> AMP [cytosol] + H+ [cytosol] + Palmitoyl-CoA (n-C16:0CoA) [cytosol] + Diphosphate [cytosol] | several | - | (fadD-I [PP_4549] or fadD-II [PP_4550]) or PP_2213 | -
HDCEAtexi: Hexadecenoate transport via facilitated irreversible diffusion (extracellular to periplasm) | Hexadecenoate (n-C16:1) [extracellular space] -> Hexadecenoate (n-C16:1) [periplasm] | several | - | PP_1689 | -
FACOAL161t2pp: Fatty-acid-CoA ligase (hexadecenoate transport via vectoral Co-A coupling) | ATP [cytosol] + CoA [cytosol] + H+ [periplasm] + Hexadecenoate (n-C16:1) [periplasm] -> AMP [cytosol] + H+ [cytosol] + Hexadecenoyl-CoA (n-C16:1CoA) [cytosol] + Diphosphate [cytosol] | several | - | (fadD-I [PP_4549] or fadD-II [PP_4550]) or PP_2213 | -
HG2tex: Mercury (Hg+2) transport via diffusion (extracellular to periplasm) | Mercury charged 2 [extracellular space] <-> Mercury charged 2 [periplasm] | several | - | - | -
HG2tppi: Mercury  Hg2  transport via diffusion  periplasm to cytoplasm | Mercury charged 2 [periplasm] -> Mercury charged 2 [cytosol] | several | - | - | -
HG2t3pp: Mercury (Hg+2) transport out via proton antiport (periplasm) | H+ [periplasm] + Mercury charged 2 [cytosol] -> H+ [cytosol] + Mercury charged 2 [periplasm] | several | - | fieF [PP_4774] | -
HGENTIStex: Homogentisate transport via diffusion  extracellular to periplasm | Homogentisate [extracellular space] <-> Homogentisate [periplasm] | several | - | - | -
HGENTISt2pp: Homogentisate transport in via proton symport  periplam | H+ [periplasm] + Homogentisate [periplasm] -> H+ [cytosol] + Homogentisate [cytosol] | several | - | - | -
HISGLYtex: L Histidinylglycine transport via diffusion  extracellular to periplasm | L histidinylglycine [extracellular space] <-> L histidinylglycine [periplasm] | several | - | opdP [PP_0883] | -
HISGLYabcpp: L Histidinylglycine  His Gly  transport via ABC system  periplasm | ATP [cytosol] + H2O [cytosol] + L histidinylglycine [periplasm] -> ADP [cytosol] + H+ [cytosol] + L histidinylglycine [cytosol] + Phosphate [cytosol] | several | - | (dppA-I [PP_0882] or dppA-II [PP_0884] or dppA-III [PP_0885]) and dppB [PP_0881] and dppC [PP_0880] and dppD [PP_0879] and dppF [PP_0878] | -
HISHIStex: L Histidinylhistidine transport via diffusion  extracellular to periplasm | L histidinylhistidine [extracellular space] <-> L histidinylhistidine [periplasm] | several | - | opdP [PP_0883] | -
HISHISabcpp: L Histidinylhistidine  His His  transport via ABC system  periplasm | ATP [cytosol] + H2O [cytosol] + L histidinylhistidine [periplasm] -> ADP [cytosol] + H+ [cytosol] + L histidinylhistidine [cytosol] + Phosphate [cytosol] | several | - | (dppA-I [PP_0882] or dppA-II [PP_0884] or dppA-III [PP_0885]) and dppB [PP_0881] and dppC [PP_0880] and dppD [PP_0879] and dppF [PP_0878] | -
HIStex: L-histidine transport via diffusion (extracellular to periplasm) | L-Histidine [extracellular space] <-> L-Histidine [periplasm] | several | - | opdC [PP_0799] | -
HISabcpp: L-histidine transport via ABC system (periplasm) | ATP [cytosol] + H2O [cytosol] + L-Histidine [periplasm] -> ADP [cytosol] + H+ [cytosol] + L-Histidine [cytosol] + Phosphate [cytosol] | several | 3.6.3.21 | yhdW [PP_1297] and yhdY [PP_1299] and yhdZ [PP_1300] and yhdX [PP_1298] | -
HISt2rpp: L-histidine reversible transport via proton symport (periplasm) | H+ [periplasm] + L-Histidine [periplasm] <-> H+ [cytosol] + L-Histidine [cytosol] | several | - | aroP-I [PP_0927] or yhhS [PP_4492] | -
HOMtex: L-homoserine transport via diffusion (extracellular to periplasm) | L-Homoserine [extracellular space] <-> L-Homoserine [periplasm] | several | - | - | -
HOMtpp: L homoserine via proton symport | H+ [periplasm] + L-Homoserine [periplasm] -> H+ [cytosol] + L-Homoserine [cytosol] | several | - | - | -
HOMt2pp: L-homoserineserine efflux via proton symport | H+ [periplasm] + L-Homoserine [cytosol] -> H+ [cytosol] + L-Homoserine [periplasm] | several | - | rhtA [PP_2239] | -
HPAtexi: Heptanoate transport via diffusion  extracellular to periplasm | Heptanoate [extracellular space] -> Heptanoate [periplasm] | several | - | PP_1689 | -
FACOAL70t2pp: Fatty acid  CoA ligase  heptanoate transport via vectoral Co A coupling | ATP [cytosol] + CoA [cytosol] + H+ [periplasm] + Heptanoate [periplasm] -> AMP [cytosol] + H+ [cytosol] + Heptanoyl-COA [cytosol] + Diphosphate [cytosol] | several | - | PP_2213 or (fadD-I [PP_4549] or fadD-II [PP_4550]) | -
HXAtex: Hexanoate transport via diffusion (extracellular to periplasm) | Hexanoate (n-C6:0) [extracellular space] -> Hexanoate (n-C6:0) [periplasm] | several | - | PP_1689 | -
FACOAL60t2pp: Fatty-acid-CoA ligase (hexanoate transport via vectoral Co-A coupling) | ATP [cytosol] + CoA [cytosol] + H+ [periplasm] + Hexanoate (n-C6:0) [periplasm] -> AMP [cytosol] + H+ [cytosol] + Hexanoyl-CoA (n-C6:0CoA) [cytosol] + Diphosphate [cytosol] | several | - | (fadD-I [PP_4549] or fadD-II [PP_4550]) or PP_2213 | -
HYXNtex: Hypoxanthine transport via diffusion (extracellular to periplasm) | Hypoxanthine [extracellular space] <-> Hypoxanthine [periplasm] | several | - | - | -
HXANt2pp: Hypoxanthine transport in via proton symport (periplasm) | H+ [periplasm] + Hypoxanthine [periplasm] -> H+ [cytosol] + Hypoxanthine [cytosol] | several | - | PP_4284 | -
Htex: Proton transport via diffusion (extracellular to periplasm) | H+ [extracellular space] <-> H+ [periplasm] | several | - | - | -
ICITtex: Citrate transport via diffusion extracellular to periplasm | Isocitrate [extracellular space] <-> Isocitrate [periplasm] | several | - | opdH [PP_1419] or PP_2058 | -
ICITt4pp: Citrate transport via sodium symport  periplasm | Isocitrate [periplasm] + Sodium [periplasm] -> Isocitrate [cytosol] + Sodium [cytosol] | several | - | PP_1416 and PP_1417 and PP_1418 | -
ICITt_kt: Isocitrate transport in via proton symport | H+ [periplasm] + Isocitrate [periplasm] <-> H+ [cytosol] + Isocitrate [cytosol] | several | - | yraO [PP_2057] or citN [PP_0147] or PP_2703 | -
ILEtex: L-isoleucine transport via diffusion (extracellular to periplasm) | L-Isoleucine [extracellular space] <-> L-Isoleucine [periplasm] | several | - | - | -
ILEabcpp: L-isoleucine transport via ABC system (periplasm) | ATP [cytosol] + H2O [cytosol] + L-Isoleucine [periplasm] -> ADP [cytosol] + H+ [cytosol] + L-Isoleucine [cytosol] + Phosphate [cytosol] | several | - | (livF-I [PP_1137] and livG [PP_1138] and livM [PP_1139] and livH [PP_1140] and livK [PP_1141]) or (livF-II [PP_4863] and braF [PP_4864] and braD [PP_4866] and PP_4867 and braE [PP_4865]) or (yhdW [PP_1297] and yhdY [PP_1299] and yhdZ [PP_1300] and yhdX [PP_1298]) | -
ILEt2rpp: L-isoleucine reversible transport via proton symport (periplasm) | H+ [periplasm] + L-Isoleucine [periplasm] <-> H+ [cytosol] + L-Isoleucine [cytosol] | several | - | brnQ [PP_4184] | -
IND3ACtpp: Indole 3 acetic acid export  periplasm | H+ [periplasm] + Indole 3 acetate [cytosol] -> H+ [cytosol] + Indole 3 acetate [periplasm] | several | - | PP_3561 or PP_0926 | -
IND3ACtex: Indole 3 acetate transport  exterior | Indole 3 acetate [periplasm] <-> Indole 3 acetate [extracellular space] | several | - | - | -
INStex: Inosine transport via diffusion (extracellular to periplasm) | Inosine [extracellular space] <-> Inosine [periplasm] | several | - | PP_4291 or PP_4293 | -
ISETACtex: Isethionate transport via diffusion (extracellular to periplasm) | Isethionic acid [extracellular space] <-> Isethionic acid [periplasm] | several | - | oprE [PP_0234] | -
ISETACabcpp: Isethionate transport via ABC system (periplasm) | ATP [cytosol] + H2O [cytosol] + Isethionic acid [periplasm] -> ADP [cytosol] + H+ [cytosol] + Isethionic acid [cytosol] + Phosphate [cytosol] | several | - | (ssuA [PP_0237] and ssuB [PP_0240] and ssuC [PP_0239]) or (tauA [PP_0233] and tauB-II [PP_0232] and tauC [PP_0231]) | -
LALALGLUtex: L-alanyl-L-glutamate transport via diffusion (extracellular to periplasm) | L-alanine-L-glutamate [extracellular space] <-> L-alanine-L-glutamate [periplasm] | several | - | opdP [PP_0883] | -
ALAGLUabcpp: L Alaninylglutamate  LalaLglu  transport via ABC system  periplasm | L-alanine-L-glutamate [periplasm] + ATP [cytosol] + H2O [cytosol] -> L-alanine-L-glutamate [cytosol] + ADP [cytosol] + H+ [cytosol] + Phosphate [cytosol] | several | - | (dppA-I [PP_0882] or dppA-II [PP_0884] or dppA-III [PP_0885]) and dppB [PP_0881] and dppC [PP_0880] and dppD [PP_0879] and dppF [PP_0878] | -
LCTSt3ipp: Lactose transport via proton aniport (periplasm) | H+ [periplasm] + Lactose [cytosol] -> H+ [cytosol] + Lactose [periplasm] | several | - | sotB [PP_2428] | -
LEULEUtex: Leucylleucine transport via diffusion  extracellular to periplasm | Leucylleucine [extracellular space] <-> Leucylleucine [periplasm] | several | - | opdP [PP_0883] | -
LEULEUabcpp: L leucylleucine  leuleu  transport via ABC system  periplasm | ATP [cytosol] + H2O [cytosol] + Leucylleucine [periplasm] -> ADP [cytosol] + H+ [cytosol] + Leucylleucine [cytosol] + Phosphate [cytosol] | several | - | (dppA-I [PP_0882] or dppA-II [PP_0884] or dppA-III [PP_0885]) and dppB [PP_0881] and dppC [PP_0880] and dppD [PP_0879] and dppF [PP_0878] | -
LEUtex: L-leucine transport via diffusion (extracellular to periplasm) | L-Leucine [extracellular space] <-> L-Leucine [periplasm] | several | - | - | -
LEUabcpp: L-leucine transport via ABC system (periplasm) | ATP [cytosol] + H2O [cytosol] + L-Leucine [periplasm] -> ADP [cytosol] + H+ [cytosol] + L-Leucine [cytosol] + Phosphate [cytosol] | several | - | (livF-I [PP_1137] and livG [PP_1138] and livM [PP_1139] and livH [PP_1140] and livK [PP_1141]) or (yhdW [PP_1297] and yhdY [PP_1299] and yhdZ [PP_1300] and yhdX [PP_1298]) or (livF-II [PP_4863] and braF [PP_4864] and braD [PP_4866] and PP_4867 and braE [PP_4865]) | -
LEUt2rpp: L-leucine reversible transport via proton symport (periplasm) | H+ [periplasm] + L-Leucine [periplasm] <-> H+ [cytosol] + L-Leucine [cytosol] | several | - | brnQ [PP_4184] | -
LNLCtexi: Linoleic acid  n C182  transport periplasm | Linoleic acid (all cis C18:2) n-6 [extracellular space] -> Linoleic acid (all cis C18:2) n-6 [periplasm] | several | - | PP_1689 | -
FACOAL182t2pp: Fatty acid CoA ligase  linoleic acid transport via vectoral Co A coupling | ATP [cytosol] + CoA [cytosol] + H+ [periplasm] + Linoleic acid (all cis C18:2) n-6 [periplasm] -> AMP [cytosol] + H+ [cytosol] + Linoleic coenzyme A [cytosol] + Diphosphate [cytosol] | several | - | (fadD-I [PP_4549] or fadD-II [PP_4550]) or PP_2213 | -
LYStex: L-lysine transport via diffusion (extracellular to periplasm) | L-Lysine [extracellular space] <-> L-Lysine [periplasm] | several | - | oprD [PP_1206] | -
LYSabcpp: L-lysine transport via ABC system (periplasm) | ATP [cytosol] + H2O [cytosol] + L-Lysine [periplasm] -> ADP [cytosol] + H+ [cytosol] + L-Lysine [cytosol] + Phosphate [cytosol] | several | 3.6.3.21 | (hisP [PP_4483] and hisM [PP_4484] and hisQ [PP_4485] and argT [PP_4486]) or (PP_0280 and PP_0281 and artJ [PP_0282] and aotP [PP_0283]) or (PP_3593 and PP_3594 and PP_3595 and PP_3597) | -
L_LACtex: L-lactate transport via diffusion (extracellular to periplasm) | L-Lactate [extracellular space] <-> L-Lactate [periplasm] | several | - | - | -
L_LACt2rpp: L-lactate reversible transport via proton symport (periplasm) | H+ [periplasm] + L-Lactate [periplasm] <-> H+ [cytosol] + L-Lactate [cytosol] | several | - | lldP [PP_4735] | -
MALDtex: D-Malate transport via diffusion (extracellular to periplasm) | D-Malate [extracellular space] <-> D-Malate [periplasm] | several | - | - | -
MALDt2_2pp: D-Malate transport via proton symport (2 H) (periplasm) | 2 H+ [periplasm] + D-Malate [periplasm] -> 2 H+ [cytosol] + D-Malate [cytosol] | several | - | - | -
MALtex: Malate transport via diffusion (extracellular to periplasm) | L-Malate [extracellular space] <-> L-Malate [periplasm] | several | - | - | -
MALt2_2pp: Malate transport via proton symport (2 H) (periplasm) | 2 H+ [periplasm] + L-Malate [periplasm] -> 2 H+ [cytosol] + L-Malate [cytosol] | several | - | dctA-I [PP_1188] or dctA-II [PP_2056] or dctA-III [PP_2255] | -
MANtex: D-mannose transport via diffusion (extracellular to periplasm) | D-Mannose [extracellular space] <-> D-Mannose [periplasm] | several | - | - | -
MANabcpp: Mannose transport via ABC transporter | ATP [cytosol] + H2O [cytosol] + D-Mannose [periplasm] -> ADP [cytosol] + H+ [cytosol] + D-Mannose [cytosol] + Phosphate [cytosol] | several | - | - | -
MCBTFtonex: Mycobactin transport via ton system  extracellular | Iron III chelated mycobactin T [extracellular space] + H+ [periplasm] -> Iron III chelated mycobactin T [periplasm] + H+ [cytosol] | several | - | PP_2590 and (exbB [PP_5306] and exbD [PP_5307] and tonB [PP_5308]) | -
MCBTFabcpp: Mycobactin transport via ABC system  periplasm | ATP [cytosol] + Iron III chelated mycobactin T [periplasm] + H2O [cytosol] -> ADP [cytosol] + Iron III chelated mycobactin T [cytosol] + H+ [cytosol] + Phosphate [cytosol] | several | - | ((PP_2593 or fatD [PP_2594]) and PP_2592 and fatB [PP_2591]) or (PP_2417 and PP_2416 and PP_2418) | -
MCBTFtpp: Mycobactin secretion  to periplasm | H+ [periplasm] + Mycobactin T [cytosol] -> H+ [cytosol] + Mycobactin T [periplasm] | several | - | - | -
MCBTFtex: Mycobactin secretion  to extracellular | H+ [periplasm] + Mycobactin T [periplasm] -> H+ [cytosol] + Mycobactin T [extracellular space] | several | - | - | -
MCSNtex: Cytosine transport in via diffusion | 5-Methylcytosine [extracellular space] <-> 5-Methylcytosine [periplasm] | several | - | - | -
MCSNtpp: Cytosine transport in via proton symport  periplasm | 5-Methylcytosine [periplasm] + H+ [periplasm] -> 5-Methylcytosine [cytosol] + H+ [cytosol] | several | - | codB [PP_3187] | -
MDNTHAep: N  2 methyl 3 5 dinitrophenyl  4 methyl 3 5 dinitroaniline extrusion pump | N 2 methyl 3 5 dinitrophenyl 4 methyl 3 5 dinitroaniline [cytosol] + H+ [periplasm] -> N 2 methyl 3 5 dinitrophenyl 4 methyl 3 5 dinitroaniline [extracellular space] + H+ [cytosol] | several | - | PP_3425 and mexF [PP_3426] and oprN [PP_3427] | -
MELIBt3ipp: Melibiose transport in via antiport (periplasm) | H+ [periplasm] + Melibiose [cytosol] -> H+ [cytosol] + Melibiose [periplasm] | several | - | sotB [PP_2428] | -
MEOHtex: Methanol transport via diffusion (extracellular to periplasm) | Methanol [extracellular space] <-> Methanol [periplasm] | several | - | PP_s0001 | -
MEOHtrpp: Methanol reversible transport via diffusion (periplasm) | Methanol [periplasm] <-> Methanol [cytosol] | several | - | PP_s0001 | -
METtex: L-methionine transport via diffusion (extracellular to periplasm) | L-Methionine [extracellular space] <-> L-Methionine [periplasm] | several | - | - | -
METabcpp: L-methionine transport via ABC system (periplasm) | ATP [cytosol] + H2O [cytosol] + L-Methionine [periplasm] -> ADP [cytosol] + H+ [cytosol] + L-Methionine [cytosol] + Phosphate [cytosol] | several | - | (yhdW [PP_1297] and yhdY [PP_1299] and yhdZ [PP_1300] and yhdX [PP_1298]) or (metI [PP_0113] and metN [PP_0114] and metQ [PP_0112]) or (metP [PP_0219] and metNB [PP_0220] and PP_0221) | -
MG2tex: Magnesium (Mg+2) transport via diffusion (extracellular to periplasm) | Magnesium [extracellular space] <-> Magnesium [periplasm] | several | - | - | -
MG2tpp: Magnesium (+2) transport in via diffusion | Magnesium [periplasm] -> Magnesium [cytosol] | several | - | mgtE [PP_4471] or PP_1843 | -
MG2uabcpp: Magnesium (Mg+2) ABC transporter (ubtake, periplasm) | ATP [cytosol] + H2O [cytosol] + Magnesium [periplasm] -> ADP [cytosol] + H+ [cytosol] + Magnesium [cytosol] + Phosphate [cytosol] | several | 3.6.3.2 | mgtA [PP_2645] | -
MMETtex: S-methyl-L-methionine transport via diffusion (extracellular to periplasm) | S-Methyl-L-methionine [extracellular space] <-> S-Methyl-L-methionine [periplasm] | several | - | - | -
MMETt2pp: S-methylmethionine permease (periplasm) | H+ [periplasm] + S-Methyl-L-methionine [periplasm] -> H+ [cytosol] + S-Methyl-L-methionine [cytosol] | several | - | mmuP [PP_0660] | -
MNtex: Manganese (Mn+2) transport via diffusion (extracellular to periplasm) | Manganese [extracellular space] <-> Manganese [periplasm] | several | - | - | -
MNabc_1: Manganese Mn2 transport via ABC system periplasm | ATP [cytosol] + H2O [cytosol] + Manganese [periplasm] -> ADP [cytosol] + H+ [cytosol] + Manganese [cytosol] + Phosphate [cytosol] | several | 3.6.3.35 | PP_3801 and PP_3802 and PP_3803 | -
MN2t3pp: Manganese (Mn+2) transport out via proton antiport (periplasm) | H+ [periplasm] + Manganese [cytosol] -> H+ [cytosol] + Manganese [periplasm] | several | - | fieF [PP_4774] | -
MOBDtex: Molybdate transport via diffusion (extracellular to periplasm) | Molybdate [extracellular space] <-> Molybdate [periplasm] | several | - | - | -
MOBDabcpp: Molybdate transport via ABC system (periplasm) | ATP [cytosol] + H2O [cytosol] + Molybdate [periplasm] -> ADP [cytosol] + H+ [cytosol] + Molybdate [cytosol] + Phosphate [cytosol] | several | 3.6.3.29 | modA [PP_3828] and modB [PP_3829] and modC [PP_3830] | -
MPTG: Murein polymerizing transglycosylase | 2 Undecaprenyl-diphospho-N-acetylmuramoyl-(N-acetylglucosamine)-L-ala-D-glu-meso-2,6-diaminopimeloyl-D-ala-D-ala [cytosol] -> 2 H+ [cytosol] + Two linked disacharide pentapeptide murein units (uncrosslinked, middle of chain) [periplasm] + 2 Undecaprenyl diphosphate [cytosol] | several | - | (pbpC [PP_0572] and ftsW [PP_1336] and murJ [PP_0601]) or (mrcB [PP_4683] and ftsW [PP_1336] and murJ [PP_0601]) or (mrcA [PP_5084] and ftsW [PP_1336] and murJ [PP_0601]) or (mtgA [PP_5107] and ftsW [PP_1336] and murJ [PP_0601]) | -